Organism: Lachnoclostridium phytofermentans (strain ATCC 700394 / DSM 18823 / ISDg) (Clostridium phytofermentans)

Member: UDP-N-acetylenolpyruvoylglucosamine reductase, gene murB (Cphy_0330), UniProt A9KSS3, EC 1.3.1.98
  UDP-N-acetyl-alpha-D-muramate + NADP(+) = UDP-N-acetyl-3-O-(1-carboxyvinyl)-alpha-D-glucosamine + NADPH + H(+) [RHEA:12248]
  Cofactors: FAD
  Location: Cytoplasm
  Function: Cell wall formation.
  Evidence for the pathway: by sequence model
Member: UDP-N-acetylmuramate--L-alanine ligase, gene murC (Cphy_0107), UniProt A9KQI8, EC 6.3.2.8
  UDP-N-acetyl-alpha-D-muramate + L-alanine + ATP = UDP-N-acetyl-alpha-D-muramoyl-L-alanine + ADP + phosphate + H(+) [RHEA:23372]
  Location: Cytoplasm
  Function: Cell wall formation.
  Evidence for the pathway: by sequence model
Member: UDP-N-acetylmuramoylalanine--D-glutamate ligase, gene murD (Cphy_2475), UniProt A9KLU2, EC 6.3.2.9
  UDP-N-acetyl-alpha-D-muramoyl-L-alanine + D-glutamate + ATP = UDP-N-acetyl-alpha-D-muramoyl-L-alanyl-D-glutamate + ADP + phosphate + H(+) [RHEA:16429]
  Location: Cytoplasm
  Function: Cell wall formation. Catalyzes the addition of glutamate to the nucleotide precursor UDP-N-acetylmuramoyl-L-alanine (UMA).
  Evidence for the pathway: by sequence model
Member: UDP-N-acetylglucosamine--N-acetylmuramyl-(pentapeptide) pyrophosphoryl-undecaprenol N-acetylglucosamine transferase, gene murG (Cphy_3727), UniProt A9KK83, EC 2.4.1.227
  di-trans,octa-cis-undecaprenyl diphospho-N-acetyl-alpha-D-muramoyl-L-alanyl-D-glutamyl-meso-2,6-diaminopimeloyl-D-alanyl-D-alanine + UDP-N-acetyl-alpha-D-glucosamine = di-trans,octa-cis-undecaprenyl diphospho-[N-acetyl-alpha-D-glucosaminyl-(1->4)]-N-acetyl-alpha-D-muramoyl-L-alanyl-D-glutamyl-meso-2,6-diaminopimeloyl-D-alanyl-D-alanine + UDP + H(+) [RHEA:31227]
  Location: Cell membrane; Peripheral membrane protein; Cytoplasmic side
  Evidence for the pathway: by sequence model

Pathway: peptidoglycan biosynthesis (cell wall biogenesis) in Lachnoclostridium phytofermentans (strain ATCC 700394 / DSM 18823 / ISDg) (Clostridium phytofermentans).
